Pathway figure: Protein Arginine Methylation: An Emerging Modification in Cancer Immunity and Immunotherapy
Paper: Protein Arginine Methylation: An Emerging Modification in Cancer Immunity and Immunotherapy. Weijing Dai, et al. Front Immunol. 2022;13:865964. PMC9046588, F5
Text mining of the figure suggests these Homo sapiens genes: IFI16, PRMT1, PRMT6, CGAS, IRF3, PRMT5, TBK1, IRF7

Caption: The crosstalk between arginine methylation and cGAS-STING pathway. PRMT5 methylates IFI16, attenuates IFI16 binding to dsDNA, and restrains dsDNA-stimulated activation of cGAS/STING signaling. Moreover, PRMT5 directly interacts with cGAS and impairs cGAS-DNA binding. The arginine methylation of TBK1, catalyzed by PRMT1, enhances TBK1 kinase activity, and PRMT6 inhibits TBK1-IRF3 complex assembly by binding to IRF3, thereby limiting type I IFN production by the TBK1-IRF3 pathway. cGAS, cyclic GMP-AMP synthase; STING, stimulator of interferon genes; TBK1, TANK-binding kinase 1; IRF3, Interferon regulatory Factor 3.
